Drug: Betamethasone sodium phosphate (JP19/USP)
KEGG drug D00972
Also called: Celestone (TN)

Properties
- Formula: C22H28FO8P. 2Na
- Exact mass: 516.1301
- Mol weight: 516.40

Efficacy
- Anti-inflammatory, Antirheumatic, Glucocorticoid receptor agonist

Targets
- NR3C1 (GR)

Pathways of the targets
- Neuroactive ligand-receptor interaction (hsa04080)

Class
- Anti-inflammatory
- DG01955  Corticosteroid
- DG02068  Glucocorticoid

Classification
- Anatomical Therapeutic Chemical (ATC) classification > A ALIMENTARY TRACT AND METABOLISM > A07 ANTIDIARRHEALS, INTESTINAL ANTIINFLAMMATORY/ANTIINFECTIVE AGENTS > A07E INTESTINAL ANTIINFLAMMATORY AGENTS > A07EA Corticosteroids acting locally > A07EA04 Betamethasone
- Anatomical Therapeutic Chemical (ATC) classification > C CARDIOVASCULAR SYSTEM > C05 VASOPROTECTIVES > C05A AGENTS FOR TREATMENT OF HEMORRHOIDS AND ANAL FISSURES FOR TOPICAL USE > C05AA Corticosteroids > C05AA05 Betamethasone
- Anatomical Therapeutic Chemical (ATC) classification > D DERMATOLOGICALS > D07 CORTICOSTEROIDS, DERMATOLOGICAL PREPARATIONS > D07A CORTICOSTEROIDS, PLAIN > D07AC Corticosteroids, potent (group III) > D07AC01 Betamethasone
- Anatomical Therapeutic Chemical (ATC) classification > D DERMATOLOGICALS > D07 CORTICOSTEROIDS, DERMATOLOGICAL PREPARATIONS > D07X CORTICOSTEROIDS, OTHER COMBINATIONS > D07XC Corticosteroids, potent, other combinations > D07XC01 Betamethasone
- Anatomical Therapeutic Chemical (ATC) classification > H SYSTEMIC HORMONAL PREPARATIONS, EXCL. SEX HORMONES AND INSULINS > H02 CORTICOSTEROIDS FOR SYSTEMIC USE > H02A CORTICOSTEROIDS FOR SYSTEMIC USE, PLAIN > H02AB Glucocorticoids > H02AB01 Betamethasone
- Anatomical Therapeutic Chemical (ATC) classification > R RESPIRATORY SYSTEM > R01 NASAL PREPARATIONS > R01A DECONGESTANTS AND OTHER NASAL PREPARATIONS FOR TOPICAL USE > R01AD Corticosteroids > R01AD06 Betamethasone
- Anatomical Therapeutic Chemical (ATC) classification > R RESPIRATORY SYSTEM > R03 DRUGS FOR OBSTRUCTIVE AIRWAY DISEASES > R03B OTHER DRUGS FOR OBSTRUCTIVE AIRWAY DISEASES, INHALANTS > R03BA Glucocorticoids > R03BA04 Betamethasone
- Anatomical Therapeutic Chemical (ATC) classification > S SENSORY ORGANS > S01 OPHTHALMOLOGICALS > S01B ANTIINFLAMMATORY AGENTS > S01BA Corticosteroids, plain > S01BA06 Betamethasone
- Anatomical Therapeutic Chemical (ATC) classification > S SENSORY ORGANS > S01 OPHTHALMOLOGICALS > S01C ANTIINFLAMMATORY AGENTS AND ANTIINFECTIVES IN COMBINATION > S01CB Corticosteroids/antiinfectives/mydriatics in combination > S01CB04 Betamethasone
- Anatomical Therapeutic Chemical (ATC) classification > S SENSORY ORGANS > S02 OTOLOGICALS > S02B CORTICOSTEROIDS > S02BA Corticosteroids > S02BA07 Betamethasone
- Anatomical Therapeutic Chemical (ATC) classification > S SENSORY ORGANS > S03 OPHTHALMOLOGICAL AND OTOLOGICAL PREPARATIONS > S03B CORTICOSTEROIDS > S03BA Corticosteroids > S03BA03 Betamethasone
- Therapeutic category of drugs in Japan > 1  Agents affecting nervous system and sensory organs > 13  Agents affecting sensory organs > 131  Ophthalmic agents > 1315  Ophthalmic cortisones
- Therapeutic category of drugs in Japan > 1  Agents affecting nervous system and sensory organs > 13  Agents affecting sensory organs > 132  Otic and nasal agents > 1329  Others
- Therapeutic category of drugs in Japan > 2  Agents affecting individual organs > 24  Hormones > 245  Adrenal hormone preparations > 2454  Fluorinated adrenocorticotropic hormones
- Drug groups > Anti-inflammatory > DG01955  Corticosteroid > DG02068  Glucocorticoid > DG00095  Betamethasone
- Target-based classification of drugs > Nuclear receptors > Estrogen like receptors > 3-Ketosteroid receptor > NR3C1 (GR)
- Drugs listed in the Japanese Pharmacopoeia > Chemicals

Comment
- Therapeutic category: 1315 1329 2454
- ATC code: A07EA04 C05AA05 D07AC01 D07XC01 H02AB01 R01AD06 R03BA04 S01BA06 S01CB04 S02BA07 S03BA03
- Chemical structure group: DG00095
- Product (DG00095): D00244<JP> D00972<JP> D01357<JP/US> D01637<JP/US> D02032<JP>
- Product (mixture): D04246<JP> D04446<JP/US>

Cross-references
- CAS: 151-73-5
- PubChem: 7848035
- ChEBI: 3078
- LigandBox: D00972
- J-GLOBAL: J7.409H
